Organism: Influenza A virus (A/Phila/1935(H1N1))
EC: 3.2.1.18
Specific function: Catalyzes the removal of terminal sialic acid residues from viral and cellular glycoconjugates. Cleaves off the terminal sialic acids on the glycosylated HA during virus budding to facilitate virus release. Additionally helps virus spread through the circulation by further removing sialic acids from the cell surface. These cleavages prevent self-aggregation and ensure the efficient spread of the progeny virus from cell to cell. Otherwise, infection would be limited to one round of replication. Described as a receptor-destroying enzyme because it cleaves a terminal sialic acid from the cellular receptors. May facilitate viral invasion of the upper airways by cleaving the sialic acid moieties on the mucin of the airway epithelial cells. Likely to plays a role in the budding process through its association with lipid rafts during intracellular transport. May additionally display a raft-association independent effect on budding. Plays a role in the determination of host range restriction on replication and virulence. Sialidase activity in late endosome/lysosome traffic seems to enhance virus replication.
Domains: Neur (PF00064)

## Gene Ontology
Biological process: carbohydrate metabolic process; viral budding from plasma membrane
Cellular component: integral to membrane; host cell plasma membrane; virion membrane
Molecular function: metal ion binding; exo-alpha-(2->3)-sialidase activity; exo-alpha-(2->6)-sialidase activity; exo-alpha-(2->8)-sialidase activity

Protein: Neuraminidase (gene NA, UniProt A4GCM2, HMDBP14256)